Regulon: FabR regulon
Species: Erwinia carotovora subsp. atroseptica SCRI1043
Database: RegPrecise 3
Biological process: Fatty acid biosynthesis
Effector: Unsaturated acyl-ACP; Unsaturated acyl-CoA
Regulator family: TetR
Regulator locus tag: ECA4241
Regulog: FabR - Enterobacteriales
Regulator type: Transcription factor
Regulation mode: repressor
Size: 4 genes in 4 operons
Method: comparative genomics reconstruction; positions are relative to the first gene's start codon

Regulated operons:
Operon fabB
  Site: AGCTTACAACTGTACGCT at -68 (score 6.2)
  fabB (ECA3063): 3-oxoacyl-[acyl-carrier-protein] synthase I
Operon fabA
  Site: AGCGTACAGGTGTACGCT at -56 (score 6.4)
  fabA (ECA1748): 3-hydroxydecanoyl-[acyl-carrier-protein] dehydratase
Operon lcfH
  Site: AATGTACAGCTGTACGCT at -60 (score 5.6)
  lcfH (ECA3830): putative long-chain-fatty-acid--CoA ligase
Operon hyIII
  Site: AGCTTACACGTGTACACT at -157 (score 5.7)
  hyIII (ECA0757): COG1272: Predicted membrane protein, hemolysin III homolog
